RNA polymerase II subunit A C-terminal domain phosphatase SSU72 (gene SSU72, UniProt Q9NP77, HMDBP11964, locus 1p36.33); also called CTD phosphatase SSU72

Organism: Homo sapiens
EC: 3.1.3.16
Specific function: Protein phosphatase that catalyzes the dephosphorylation of the C-terminal domain of RNA polymerase II. Plays a role in RNA processing and termination. Plays a role in pre-mRNA polyadenylation via its interaction with SYMPK.

Reactions:
A phosphoprotein + Water = a protein + Phosphate (experimental data)

Pathways:
mRNA surveillance pathway (map03015)

Associated metabolites:
Water; Phosphate

Gene Ontology:
Biological process: mRNA polyadenylation; dephosphorylation of RNA polymerase II C-terminal domain
Cellular component: cytoplasm; nucleus
Molecular function: CTD phosphatase activity